Text mining of the figure suggests these Homo sapiens genes: CYP2E1, TLR4, MYD88

Caption: Overview of the pathway of alcoholic injury resulting in the direct production of oxidative stress and the LPS-TLR pathway that culminates in production of cytokines and other inflammatory processes that result in hepatitis of the liver.
Paper: Pathogenesis of alcoholic hepatitis: Role of inflammatory signaling and oxidative stress. Sarat C Jampana, et al. World J Hepatol. 2011 May 27;3(5):114-117. PMC3124877, F1
Pathway figure: Pathway of alcoholic injury resulting in the direct production of oxidative stress and the LPS-TLR pathway that culminates in production of cytokines and other inflammatory processes that result in hepatitis of the liver
